Stiff skin syndrome
KEGG disease H01173
Category: Skin disease

Stiff skin syndrome (SSS) is an autosomal dominant congenital form of scleroderma characterized by stony-hard skin, limitation of joint mobility, and mild hypertrichosis, remarkable in the areas with abundant fascia on the thighs and buttocks. SSS is caused by mutations in the Arg-Gly-Asp (RGD) sequence-encoding domain of fibrillin-1 that mediates integrin binding.

Genes
FBN1 (fibrillin 1)

Pathways
Cytoskeleton in muscle cells (hsa04820)
TGF-beta signaling pathway (hsa04350)
Integrin signaling (hsa04518)

Networks
Cytoskeleton in muscle cells (nt06539)
Integrin signaling (nt06548)

Classification
Human diseases in ICD-11 classification > 14 Diseases of the skin > Skin disorders involving specific cutaneous structures > Disorders of the dermis or subcutis > Disorders of cutaneous connective tissue > Fibromatoses or keloids > EE6Y  Other specified fibromatous disorders of skin or soft tissue
Pathway-based classification of diseases > Cellular processes > nt06548  Integrin signaling
Pathway-based classification of diseases > Cellular processes > nt06539  Cytoskeleton in muscle cells

Cross-references
ICD-11: EE6Y
MeSH: C566112
OMIM: 184900

References
Liu T et al. The stiff skin syndrome: case series, differential diagnosis of the stiff skin phenotype, and review of the literature. Arch Dermatol 144:1351-9 (2008) doi:10.1001/archderm.144.10.1351
Geng S et al. Stiff skin syndrome. J Eur Acad Dermatol Venereol 20:729-32 (2006) doi:10.1111/j.1468-3083.2006.01619.x
Loeys BL et al. Mutations in fibrillin-1 cause congenital scleroderma: stiff skin syndrome. Sci Transl Med 2:23ra20 (2010) doi:10.1126/scitranslmed.3000488
